# Linoleoylphosphatidylcholine
KEGG compound C03873
Also called: 2-Acyl-1-linoleoyl-sn-glycero-3-phosphocholine

Properties:
* Formula: C27H50NO8PR

Classification:
* Lipids > GP  Glycerophospholipids > GP01 Glycerophosphocholines > GP0101 Diacylglycerophosphocholines

Comment:
* Generic compound in reaction hierarchy

Cross-references:
* PubChem: 6607
